SBML model, repository sybila/biodivine-boolean-models: Budding Yeast Cell Cycle 2009

Publication: PMID 19185585

Abstract The budding yeast Saccharomyces cerevisiae is a model organism that is commonly used to investigate control of the eukaryotic cell cycle. Moreover, because of the extensive experimental data on wild type and mutant phenotypes, it is also particularly suitable for mathematical modelling and analysis. Here, I present a new Boolean model of the budding yeast cell cycle. This model is consistent with a wide range of wild type and mutant phenotypes and shows remarkable robustness against perturbations, both to reaction times and the states of component genes/proteins. Because of its simple logical nature, the model is suitable for sub-network analysis, which can be used to identify a four node core regulatory circuit underlying cell cycle regulation. Sub-network analysis can also be used to identify key sub-dynamics that are essential for viable cell cycle control, as well as identifying the sub-dynamics that are most variable between different mutants.

Compartments: cytosol

Species
- Cdh1: symbol S_1; initial 0; levels 0-1. PC/C activator protein CDH1 (Saccharomyces cerevisiae) UniProt ID: P53197
- CKI: symbol S_2; initial 0; levels 0-1. cyclin-dependent kinase inhibitors UniProt AccessionID: P21268
- Cdc14: symbol S_3; initial 0; levels 0-1. Tyrosine-protein phosphatase CDC14 (Saccharomyces cerevisiae) UniProt ID: Q00684
- Cln2: symbol S_4; initial 0; levels 0-1. Cln2p [Saccharomyces cerevisiae S288c]
- SFF: symbol S_5; initial 0; levels 0-1. Represents the yeast cell cycle transcription factor: Swi Five Factor [1]. Transcript factor complex including: Fkh2 and Ndd1 [2] Nuclear division defective protein 1 Uniprot AccessionID: Q08887 Fork head protein homolog 2 UniProt AccessionID: P4
- B: symbol S_6; initial 0; levels 0-1. Bud Growth-- a cell cycle event (from the Budding Yeast Cell Cycle 2009)
- FEAR: symbol S_7; initial 0; levels 0-1. This node represents the FEAR Network [1]. Cdc fourteen early anaphase release-- a mitotic pathway (from Budding Yeast Cell Cycle 2009) [2]
- Cln3: symbol S_8; initial 0; levels 0-1. G1/S-specific cyclin CLN3 (Saccharomyces cerevisiae)
- Clb2: symbol S_9; initial 0; levels 0-1. Clb2p [Saccharomyces cerevisiae S288c]
- Cdc20: symbol S_10; initial 0; levels 0-1. APC/C activator protein CDC20 (Saccharomyces cerevisiae)
- M: symbol S_11; initial 0; levels 0-1. Entry into mitosis-- a cell cycle event (from Budding Yeast Cell Cycle 2009)
- S: symbol S_12; initial 0; levels 0-1. DNA synthesis-- a cell cycle event (from the Budding Yeast Cell Cycle 2009)
- MEN: symbol S_13; initial 0; levels 0-1. This node represents the MEN (miototic exit network) [1]. A mitotic pathway [2]
- Clb5: symbol S_14; initial 0; levels 0-1. S-phase entry cyclin-5 (Saccharomyces cerevisiae) UniProt ID: P30283
- Swi5: symbol S_15; initial 0; levels 0-1. Transcriptional factor SWI5 (Saccharomyces cerevisiae) UniProt ID: P08153
- CD: symbol S_16; initial 0; levels 0-1. Cell Division-- a cell cycle event (from Budding Yeast Cell Cycle 2009)
- Yhp1: symbol S_17; initial 0; levels 0-1. Homeobox protein Yhp1p [
- SMBF: symbol S_18; initial 0; levels 0-1. Budding Yeast Cell Cycle 2009 includes: two transcription factor complexes (Swi6-Swi4) and MBF (Swi6-Mbp1) (Swi6) UniProt AccessionID: P09959 MBF (Mbp1)

Logical rules
- Cdh1: level 1 if S_3 = 1 or not (S_9 = 1 or S_4 = 1 or S_14 = 1 or S_3 = 1); otherwise 0
   inputs: Clb2 (inhibits), Cln2 (inhibits), Clb5 (inhibits), Cdc14 (activates)
   Cdc14 activates Cdh1 [1, 3]. Clb2 inhibits Cdh1 [1]. Clb5 inhibits Cdh1 [1, 2]. Cln2 inhibits Cdh1 [1, 2].
- CKI: level 1 if S_2 = 1 and not (S_9 = 1 or S_14 = 1 or S_4 = 1) or S_15 = 1 and not (S_9 = 1 or S_14 = 1 or S_4 = 1) or S_3 = 1 and S_15 = 1; otherwise 0
   inputs: Clb2 (inhibits), Swi5 (activates), Clb5 (inhibits), Cln2 (inhibits), Cdc14 (activates), CKI (activates)
   CKI positively regulates itself [1]. Cdc14 positively regulates CKI [1, 2]. Swi5 positively regulates CKI [1, 2, 3].
- Cdc14: level 1 if S_7 = 1 and S_13 = 1; otherwise 0
   inputs: MEN (activates), FEAR (activates)
   Cdc14 is positively regulates by FEAR and MEN [1, 2, 3].
- Cln2: level 1 if S_18 = 1; otherwise 0
   inputs: SMBF (activates)
   S_MBF positively regulates Cln2 [1]
- SFF: level 1 if S_9 = 1 and S_5 = 1 or S_6 = 1 and (not (S_10 = 1) or not (S_1 = 1)) and not (S_2 = 1); otherwise 0
   inputs: Cdh1 (inhibits), Clb2 (activates), SFF (activates), B (activates), Cdc20 (inhibits), CKI (inhibits)
   B positively regulates SFF [1]. Clb2 positively regulates SFF [1, 2, 3]. SFF positively regulates itself [1]. Cdc20 inhibits SFF [1]. Cdh1 inhibits SFF [1]. CKI inhibits SFF [1].
- B: level 1 if S_14 = 1 and not (S_16 = 1) or S_4 = 1 and not (S_16 = 1) or S_6 = 1 and not (S_16 = 1); otherwise 0
   inputs: CD (inhibits), B (activates), Clb5 (activates), Cln2 (activates)
   Cln2 positively regulates B [1]. Clb5 positively regulates B [1]. B positively regulates B [1]. CD negatively regulates B [1].
- FEAR: level 1 if S_10 = 1; otherwise 0
   inputs: Cdc20 (activates)
   Cdc20 positively regulates FEAR [1, 2].
- Cln3: level 1 if not (S_17 = 1); otherwise 0
   inputs: Yhp1 (inhibits)
   Yhp1 inhibits Cln3 [1]
- Clb2: level 1 if S_6 = 1 and (not (S_1 = 1) or not (S_10 = 1)) and not (S_2 = 1) or S_9 = 1 and S_5 = 1 and (not (S_1 = 1) or not (S_10 = 1)) and not (S_2 = 1); otherwise 0
   inputs: Cdh1 (inhibits), Clb2 (activates), SFF (activates), B (activates), Cdc20 (inhibits), CKI (inhibits)
   B positively regulates Clb2 [1]. SFF positively regulates Clb2 [1, 2, 3, 4]. Clb2 positively regulates itself [1]. Cdc20 inhibits Clb2 [1, 5, 6, 7].  Cdh1 inhibits Clb2 [1, 5, 6, 7]. CKI inhibits Clb2 [1, 8].
- Cdc20: level 1 if S_11 = 1 and S_9 = 1 and S_5 = 1; otherwise 0
   inputs: M (activates), Clb2 (activates), SFF (activates)
   M positively regulates Cdc20 [1]. Clb2 positively regulates Cdc20 [1, 4]. SFF activates Cdc20 [1, 2, 3].
- M: level 1 if S_12 = 1 and S_9 = 1 and not (S_16 = 1) or S_11 = 1 and not (S_16 = 1); otherwise 0
   inputs: M (activates), CD (inhibits), Clb2 (activates), S (activates)
   Clb2 positively regulates M [1, 2, 3, 4]. S positively regulates M [1]. M positively regulates itself [1]. CD negatively regulates M [1].
- S: level 1 if S_14 = 1 and not (S_16 = 1) or S_12 = 1 and not (S_16 = 1) or S_9 = 1 and not (S_16 = 1); otherwise 0
   inputs: CD (inhibits), Clb2 (activates), Clb5 (activates), S (activates)
   S positively regulates itself [1]. Clb2 positively regulates S [1, 2, 3]. Clb5 positively regulates S [1]. CD inhibits S [1].
- MEN: level 1 if S_7 = 1 and S_9 = 1; otherwise 0
   inputs: FEAR (activates), Clb2 (activates)
   Clb2 positively regulates MEN [1, 2, 3, 4]. FEAR positively regulates MEN [1].
- Clb5: level 1 if S_18 = 1 and (not (S_10 = 1) or not (S_10 = 1) and not (S_2 = 1)); otherwise 0
   inputs: SMBF (activates), Cdc20 (inhibits), CKI (inhibits)
   S_MBF positively regulates Clb5 [1]. Cdc20 negatively regulates Clb5 [1, 2]. CKI negatively regulates Clb5 [1, 3].
- Swi5: level 1 if S_3 = 1 and S_5 = 1 or S_5 = 1 and not (S_9 = 1); otherwise 0
   inputs: Clb2 (inhibits), SFF (activates), Cdc14 (activates)
   SFF activates Swi5 [1, 2, 3]. Cdc14 activates Swi5 [1, 5]. Clb2 ihhibits Swi5 [1, 4].
- CD: level 1 if S_11 = 1 and S_7 = 1 and S_3 = 1 and not (S_16 = 1); otherwise 0
   inputs: M (activates), CD (inhibits), FEAR (activates), Cdc14 (activates)
   M positively regulates CD [1, 2]. FEAR positively regulates CD [1, 2]. Cdc14 positively regulates CD [1, 2]. CD negatively regulates itself [1]
- Yhp1: level 1 if S_18 = 1; otherwise 0
   inputs: SMBF (activates)
   Yhp1 is positively regulates by S_MBF [1, 2, 3, 4].
- SMBF: level 1 if S_18 = 1 and not (S_9 = 1) or S_4 = 1 and not (S_9 = 1) or S_8 = 1 and not (S_9 = 1); otherwise 0
   inputs: SMBF (activates), Clb2 (inhibits), Cln2 (activates), Cln3 (activates)
   Cln3 or Cln2 can activate S/MBF [1]. S_MBF positively regulates itself [1]. Clb2 negatively regulates S_MBF [1, 2].